Organism: Streptomyces arenae

Sub-pathway: pentalenene from farnesyl diphosphate
Step 1 of 1: Pentalenene synthase, gene pntA, UniProt E3VWJ0, EC 4.2.3.7
  (2E,6E)-farnesyl diphosphate = pentalenene + diphosphate [RHEA:18081]
  Cofactors: Mg(2+)
  Function: Catalyzes the cyclization of farnesyl diphosphate (FPP) to the tricyclic sesquiterpene pentalenene, which is the hydrocarbon precursor of the pentalenolactone family of antibiotics produced by a variety of Streptomyces species.

Pathway: pentalenene biosynthesis (sesquiterpene biosynthesis) in Streptomyces arenae.
